One subsystem of OptFlux repository model iAC560, a genome-scale metabolic model of Leishmania major strain Friedlin: 8 reactions and 8 genes.

- Benzoyl phosphate + H2O -> Benzoate + 3 H + Phosphate in the cytosol. Benzoyl phosphate phosphohydrolase (EC 3.6.1.7), encoded by LmjF25.1960.
- 2 Methylprop 2 enoyl CoA + H + H2O <-> S 3 Hydroxyisobutyryl CoA in the mitochondria. enoyl-CoA hydratase, bacterial (EC 4.2.1.17), encoded by LmjF29.2310 or LmjF26.1550 or LmjF35.0360.
- 3 Methylbut 2 enoyl CoA + H2O <-> 3 Hydroxyisovaleryl CoA in the mitochondria. 2-Methylprop-2-enoyl-CoA (2-Methylbut-2-enoyl-CoA) (EC 4.2.1.17), encoded by LmjF29.2310 or LmjF26.1550 or LmjF35.0360.
- trans 2 Methylbut 2 enoyl CoA + H2O <-> S 3 Hydroxy 2 methylbutyryl CoA in the mitochondria. 2-Methylprop-2-enoyl-CoA (2-Methylbut-2-enoyl-CoA) (EC 4.2.1.17), encoded by LmjF26.1550 or LmjF29.2310 or LmjF35.0360.
- S 3 Hydroxybutyryl CoA + NADP+ -> Acetoacetyl CoA + H + Nicotinamide adenine dinucleotide phosphate reduced in the mitochondria. (S)-3-Hydroxybutanoyl-CoA:NADP+ oxidoreductase (EC 1.1.1.157), encoded by LmjF36.1140.
- 3 Oxopimeloyl CoA + CoA -> Acetyl CoA + Glutaryl CoA + 5 H in the mitochondria. Ketopimeloyl Acetyltransferase, encoded by LmjF25.0020 or LmjF05.0180.
- Benzonitrile + 2 H2O -> Benzoate + Ammonium in the cytosol. nitrilase (EC 3.5.5.1), encoded by LmjF26.2280.
- HPO3R + H + Phenol <-> Alkane HR + Phenol phosphate in the cytosol. Phenol Kinase, no gene assigned.

Subsystem: *Benzoate Degradation